DCBLD2 (Homo sapiens): relations recorded in Comparative Toxicogenomics Database
Pathway Commons computed the links between genes from records about chemicals. Many just mean that two genes share a chemical or a treatment in the cited papers.

DCBLD2 has its expression controlled by ESR2 [PMID 19059307]; NAT10 [PMID 35877022]; NOG [PMID 27188386]; TGFB1 [PMID 30165855].
DCBLD2 is affected by 17beta-estradiol [PMID 30165855]; 5-aza-2'-deoxycytidine [PMID 18314483]; 8-Br-cAMP [PMID 22079614]; Arsenic [PMID 32525701]; Arsenic Trioxide [PMID 26705709]; Dasatinib [PMID 20579391]; FR900359 [PMID 37730182]; N-methyl-4-phenylpyridinium [PMID 24810058]; Zinc deficiency [PMID 15984569]; aflatoxin B1 [PMID 21641981, 22100608]; aflatoxin M1 [PMID 30928695]; all-trans-retinoic acid [PMID 33167477]; aristolochic acid A [PMID 33212167]; avobenzone [PMID 31016361]; benzo[a]pyrene [PMID 21871943, 34015484]; bisphenol A [PMID 31601247]; butan-1-ol [PMID 29432896]; cadmium atom [PMID 35301059]; caffeine [PMID 35688186]; calcitriol [PMID 16002434]; chloropicrin [PMID 26352163]; cisplatin [PMID 19561079, 27392435]; cobalt dichloride [PMID 19320972]; copper(II) sulfate [PMID 19549813]; coumarin [PMID 35688186].
DCBLD2 is affected by cyclosporin A [PMID 19770486, 25562108]; dorsomorphin [PMID 27188386]; doxorubicin [PMID 29803840]; ethanol [PMID 29432896]; fulvestrant [PMID 31601247]; isobutanol [PMID 29432896]; ivermectin [PMID 32959892]; methylarsonous acid [PMID 24625837]; methylparaben [PMID 31745603]; nickel atom [PMID 25583101]; nickel sulfate [PMID 22714537]; paracetamol [PMID 22230336, 25458485, 29067470]; progesterone [PMID 21795739]; propanal [PMID 26079696]; quercetin [PMID 21632981]; raloxifene hydrochloride [PMID 19059307]; sodium arsenite [PMID 34032870]; sulindac sulfide [PMID 12734198]; sunitinib [PMID 31533062]; tamoxifen [PMID 19059307]; temozolomide [PMID 31758290]; trichostatin A [PMID 18314483, 27188386]; tris(2-butoxyethyl) phosphate [PMID 29024780]; valproic acid [PMID 23179753, 29154799]; vorinostat [PMID 27188386].